Organism: Homo sapiens
Source: CollecTRI
Content: signed transcription factor to target gene interactions collected from curated and text-mined resources

Activated targets (3):
- IFITM1 (interferon induced transmembrane protein 1): GOA; PMID 22783022
- IFITM2 (interferon induced transmembrane protein 2): GOA; PMID 22783022
- IFITM3 (interferon induced transmembrane protein 3): GOA; PMID 22783022

Repressed targets (9):
- STAT3 (signal transducer and activator of transcription 3): GOA; PMID 22783022
- SOCS3 (suppressor of cytokine signaling 3): GOA; PMID 22783022
- E2F1 (E2F transcription factor 1): TRRUST; PMID 16254079
- FOXP3 (forkhead box P3): IntAct (sign from the factor's usual mode); PMID 24944246
- KLK3 (kallikrein related peptidase 3): SIGNOR, TRRUST; PMID 16254079
- TGFBR2 (transforming growth factor beta receptor 2): IntAct (sign from the factor's usual mode); PMID 19088080
- TERT (telomerase reverse transcriptase): SIGNOR; PMID 18505829
- FGG (fibrinogen gamma chain): GOA; PMID 22783022
- AGT (angiotensinogen): GOA; PMID 22783022

Transcription factor: SIN3A (SIN3 transcription regulator family member A)
